# Citric_Acid_Cycle
Type: phenotype
Organism: Homo sapiens
Identifier: SIGNOR-PH191

Curated causal relations that act on it:
2-oxoglutarate(2-) (small molecule) up-regulates Citric_Acid_Cycle (phenotype) (indirect).
  Evidence (PMID 15953811; Homo sapiens): A branch-point metabolite α-ketoglutarate is generated in the TCA cycle during the oxidation of carbohydrates and fatty acids and by glutamate dehydrogenase during the oxidative deamination of glutamate. The enzymes that form the mitochondrial α-ketoglutarate– dehydrogenase complex (KGDHC), a key and arguably rate-limiting enzyme system of the tricarboxylic acid cycle, might mediate the interaction of these processes.

fumarate(2-) (small molecule) up-regulates Citric_Acid_Cycle (phenotype) (indirect).
  Evidence (PMID 30090811; Homo sapiens): Fumarase is a TCA cycle enzyme which catalyzes the conversion of fumarate to L-malate in the mitochondria. Upon DNA damage the cytosolic echoform of fumarase is localized to the nucleus, there, its enzymatic activity catalyzes the reverse conversion of malate to fumarate, so causing local accumulation of fumarate.

pyruvate (small molecule) up-regulates the activity of Citric_Acid_Cycle (phenotype) (indirect).
  Evidence (PMID 18613815; Homo sapiens): Pyruvate carboxylase (PC) is a biotin-containing enzyme that catalyses the HCO3−- and MgATP-dependent carboxylation of pyruvate to form oxaloacetate. This is a very important anaplerotic reaction, replenishing oxaloacetate withdrawn from the Krebs cycle for various pivotal biochemical pathways.